Reaction: protein-N(pi)-phosphohistidine:D-sorbitol 6-phosphotransferase
KEGG reaction R05820

Equation:
Protein N(pi)-phospho-L-histidine + D-Sorbitol <=> Protein histidine + Sorbitol 6-phosphate

Compounds:
Protein histidine (C00615, C7H8N4O2R2)
D-Sorbitol (C00794, C6H14O6)
Sorbitol 6-phosphate (C01096, C6H15O9P)
Protein N(pi)-phospho-L-histidine (C04261, C7H9N4O5PR2)

Substrate-product pairs:
D-Sorbitol / Sorbitol 6-phosphate (RC00017)
Protein histidine / Protein N(pi)-phospho-L-histidine (RC03206)

Pathways:
Fructose and mannose metabolism (map00051)
Metabolic pathways (map01100)

Enzymes:
protein-Npi-phosphohistidine---D-sorbitol phosphotransferase (EC 2.7.1.198)

Orthologs:
glucitol/sorbitol PTS system EIIA component (srlB, K02781): E. coli srlB
glucitol/sorbitol PTS system EIIB component (srlE, K02782): E. coli srlE
glucitol/sorbitol PTS system EIIC component (srlA, K02783): E. coli srlA

Cross-references:
RHEA: 42487
